Organism: Mus musculus
Source: CellChatDB v2

Ligand -> receptor pairs (+ joins subunits):
- Pecam1 -> Cd38 (cell-cell contact; PMID 26407101)

Ligand-side genes: Pecam1 (Platelet endothelial cell adhesion molecule)
Receptor genes: Cd38 (ADP-ribosyl cyclase/cyclic ADP-ribose hydrolase 1)

Signalling family: PECAM2 signalling